Reaction: H2O + Glycine + 5,10-Methylenetetrahydrofolate <-> L-Serine + 5,6,7,8-Tetrahydrofolate (SABIO-RK) (part 1 of 2)

Arabidopsis thaliana: glycine hydroxymethyltransferase (EC 2.1.2.1), SHM4 (O23254). Source: Structural basis of methotrexate and pemetrexed action on serine hydroxymethyltransferases revealed using plant models (PMID 31873125).
  - reverse direction; tissue leaf; rate law Michaelis-Menten; recombinant; 30 °C; concentration(L-Serine) 0 to 0.025 M, kcat 11.9 ± 1.3 s^-1, kcat/Km(L-Serine) 4630 M^-1 s^-1, Km(L-Serine) 0.00256 ± 0.00026 M, concentration(unknown compound) 2e-07 M, concentration(5,6,7,8-Tetrahydrofolate) 3e-05 M
  - reverse direction; tissue leaf; rate law Michaelis-Menten; recombinant; 30 °C; concentration(unknown compound) 2e-07 M, concentration(5,6,7,8-Tetrahydrofolate) 0 to 0.0008 M, concentration(L-Serine) 0.03 M, kcat 11.9 ± 1.3 s^-1, Ki(5,6,7,8-Tetrahydrofolate) 4.813e-05 ± 9.69e-06 M, Km(5,6,7,8-Tetrahydrofolate) 7.87e-06 ± 1.62e-06 M, kcat/Km(5,6,7,8-Tetrahydrofolate) 1.51e+06 M^-1 s^-1
  - reverse direction; tissue leaf; rate law Michaelis-Menten; recombinant; 30 °C; kcat 16.2 ± 1.1 s^-1, concentration(unknown compound) 2e-07 M, Km(L-Serine) 0.00054 ± 5e-05 M, kcat/Km(L-Serine) 2.997e+04 M^-1 s^-1, concentration(5,6,7,8-Tetrahydrofolate) 3e-05 M, concentration(L-Serine) 0 to 0.025 M
  - reverse direction; tissue leaf; rate law Michaelis-Menten; recombinant; 30 °C; Km(5,6,7,8-Tetrahydrofolate) 1.497e-05 ± 1.87e-06 M, kcat 16.2 ± 1.1 s^-1, concentration(5,6,7,8-Tetrahydrofolate) 0 to 0.0008 M, concentration(unknown compound) 2e-07 M, kcat/Km(5,6,7,8-Tetrahydrofolate) 1.08e+06 M^-1 s^-1, concentration(L-Serine) 0.03 M, Ki(5,6,7,8-Tetrahydrofolate) 5.749e-05 ± 6.56e-06 M
  - reverse direction; tissue leaf; rate law Michaelis-Menten; recombinant; 30 °C; kcat/Km(L-Serine) 5.789e+04 M^-1 s^-1, concentration(5,6,7,8-Tetrahydrofolate) 5e-05 M, concentration(L-Serine) 0 to 0.025 M, Km(L-Serine) 0.0003 ± 2e-05 M, concentration(unknown compound) 2e-07 M, kcat 17.4 ± 1.7 s^-1
  - reverse direction; tissue leaf; rate law Michaelis-Menten; recombinant; 30 °C; Km(5,6,7,8-Tetrahydrofolate) 2.383e-05 ± 3.99e-06 M, kcat 17.4 ± 1.7 s^-1, Ki(5,6,7,8-Tetrahydrofolate) 0.000141 ± 2.323e-05 M, kcat/Km(5,6,7,8-Tetrahydrofolate) 7.3e+05 M^-1 s^-1, concentration(5,6,7,8-Tetrahydrofolate) 0 to 0.0008 M, concentration(L-Serine) 0.03 M, concentration(unknown compound) 2e-07 M
  - reverse direction; tissue leaf; rate law Michaelis-Menten; recombinant; 30 °C; kcat 19.6 ± 1.9 s^-1, Km(L-Serine) 0.00024 ± 2e-05 M, concentration(L-Serine) 0 to 0.025 M, concentration(5,6,7,8-Tetrahydrofolate) 8e-05 M, concentration(unknown compound) 2e-07 M, kcat/Km(L-Serine) 8.153e+04 M^-1 s^-1
  - reverse direction; tissue leaf; rate law Michaelis-Menten; recombinant; 30 °C; concentration(5,6,7,8-Tetrahydrofolate) 0 to 0.0008 M, concentration(unknown compound) 2e-07 M, kcat/Km(5,6,7,8-Tetrahydrofolate) 5.8e+05 M^-1 s^-1, Ki(5,6,7,8-Tetrahydrofolate) 0.0001633 ± 2.596e-05 M, kcat 19.6 ± 1.9 s^-1, Km(5,6,7,8-Tetrahydrofolate) 3.375e-05 ± 5.63e-06 M, concentration(L-Serine) 0.03 M
  - reverse direction; tissue leaf; rate law Michaelis-Menten; recombinant; 30 °C; concentration(5,6,7,8-Tetrahydrofolate) 0.0001 M, kcat/Km(L-Serine) 9.075e+04 M^-1 s^-1, kcat 18.2 ± 1.4 s^-1, concentration(unknown compound) 2e-07 M, concentration(L-Serine) 0 to 0.025 M, Km(L-Serine) 0.0002 ± 2e-05 M
  - reverse direction; tissue leaf; rate law Michaelis-Menten; recombinant; 30 °C; Km(5,6,7,8-Tetrahydrofolate) 4.924e-05 ± 6.62e-06 M, kcat/Km(5,6,7,8-Tetrahydrofolate) 3.7e+05 M^-1 s^-1, Ki(5,6,7,8-Tetrahydrofolate) 0.0002881 ± 3.918e-05 M, concentration(L-Serine) 0.03 M, kcat 18.2 ± 1.4 s^-1, concentration(unknown compound) 2e-07 M, concentration(5,6,7,8-Tetrahydrofolate) 0 to 0.0008 M
Arabidopsis thaliana: glycine hydroxymethyltransferase (EC 2.1.2.1), SHM2 (Q94C74). Source: Structural basis of methotrexate and pemetrexed action on serine hydroxymethyltransferases revealed using plant models (PMID 31873125).
  - reverse direction; tissue leaf; rate law Michaelis-Menten; recombinant; 30 °C; concentration(L-Serine) 0 to 0.05 M, Km(L-Serine) 0.01165 ± 0.00203 M, concentration(unknown compound) 2e-07 M, kcat/Km(L-Serine) 450 M^-1 s^-1, concentration(5,6,7,8-Tetrahydrofolate) 0.00018 M, kcat 5.3 ± 0.4 s^-1
  - reverse direction; tissue leaf; rate law Michaelis-Menten; recombinant; 30 °C; kcat/Km(5,6,7,8-Tetrahydrofolate) 6e+04 M^-1 s^-1, Km(5,6,7,8-Tetrahydrofolate) 8.36e-05 ± 8.1e-06 M, concentration(L-Serine) 0.03 M, concentration(5,6,7,8-Tetrahydrofolate) 0 to 0.0008 M, Ki(5,6,7,8-Tetrahydrofolate) 0.0001894 ± 1.28e-05 M, concentration(unknown compound) 2e-07 M, kcat 5.3 ± 0.4 s^-1
  - reverse direction; tissue leaf; rate law Michaelis-Menten; recombinant; 30 °C; kcat 8.1 ± 0.7 s^-1, concentration(5,6,7,8-Tetrahydrofolate) 0.00018 M, concentration(L-Serine) 0 to 0.05 M, concentration(unknown compound) 2e-07 M, kcat/Km(L-Serine) 1010 M^-1 s^-1
  - reverse direction; tissue leaf; rate law Michaelis-Menten; recombinant; 30 °C; Ki(5,6,7,8-Tetrahydrofolate) 0.0001913 ± 9.5e-06 M, Km(5,6,7,8-Tetrahydrofolate) 0.0001536 ± 1.09e-05 M, kcat 8.1 ± 0.7 s^-1, concentration(L-Serine) 0.03 M, concentration(5,6,7,8-Tetrahydrofolate) 0 to 0.0008 M, kcat/Km(5,6,7,8-Tetrahydrofolate) 5e+04 M^-1 s^-1, concentration(unknown compound) 2e-07 M
  - reverse direction; tissue leaf; rate law Michaelis-Menten; recombinant; 30 °C; concentration(5,6,7,8-Tetrahydrofolate) 0.00018 M, kcat/Km(L-Serine) 4530 M^-1 s^-1, Km(L-Serine) 0.00286 ± 0.0003 M, concentration(unknown compound) 2e-07 M, kcat 13 ± 0.7 s^-1, concentration(L-Serine) 0 to 0.05 M
  - reverse direction; tissue leaf; rate law Michaelis-Menten; recombinant; 30 °C; kcat/Km(5,6,7,8-Tetrahydrofolate) 9e+04 M^-1 s^-1, concentration(5,6,7,8-Tetrahydrofolate) 0 to 0.0008 M, Ki(5,6,7,8-Tetrahydrofolate) 0.0001864 ± 1.17e-05 M, Km(5,6,7,8-Tetrahydrofolate) 0.0001439 ± 1.26e-05 M, concentration(unknown compound) 2e-07 M, concentration(L-Serine) 0.03 M, kcat 13 ± 0.7 s^-1
  - reverse direction; tissue leaf; rate law Michaelis-Menten; recombinant; 30 °C; kcat/Km(L-Serine) 1.157e+04 M^-1 s^-1, concentration(5,6,7,8-Tetrahydrofolate) 0.00018 M, Km(L-Serine) 0.00178 ± 0.00022 M, concentration(unknown compound) 2e-07 M, kcat 20.6 ± 1.3 s^-1, concentration(L-Serine) 0 to 0.05 M
  - reverse direction; tissue leaf; rate law Michaelis-Menten; recombinant; 30 °C; kcat/Km(5,6,7,8-Tetrahydrofolate) 1.1e+05 M^-1 s^-1, concentration(5,6,7,8-Tetrahydrofolate) 0 to 0.0008 M, Km(5,6,7,8-Tetrahydrofolate) 0.0001961 ± 1.46e-05 M, Ki(5,6,7,8-Tetrahydrofolate) 0.0001518 ± 8.7e-06 M, concentration(L-Serine) 0.03 M, concentration(unknown compound) 2e-07 M, kcat 20.6 ± 1.3 s^-1
  - reverse direction; tissue leaf; rate law Michaelis-Menten; recombinant; 30 °C; kcat/Km(L-Serine) 3.073e+04 M^-1 s^-1, concentration(unknown compound) 2e-07 M, Km(L-Serine) 0.00071 ± 9e-05 M, kcat 21.8 ± 2.3 s^-1, concentration(L-Serine) 0 to 0.05 M, concentration(5,6,7,8-Tetrahydrofolate) 0.00018 M
  - reverse direction; tissue leaf; rate law Michaelis-Menten; recombinant; 30 °C; kcat/Km(5,6,7,8-Tetrahydrofolate) 1.1e+05 M^-1 s^-1, concentration(L-Serine) 0.03 M, concentration(unknown compound) 2e-07 M, Ki(5,6,7,8-Tetrahydrofolate) 0.0001274 ± 5.5e-06 M, kcat 21.8 ± 2.3 s^-1, Km(5,6,7,8-Tetrahydrofolate) 0.0001924 ± 1.04e-05 M, concentration(5,6,7,8-Tetrahydrofolate) 0 to 0.0008 M
Arabidopsis thaliana: glycine hydroxymethyltransferase (EC 2.1.2.1), SHM3 (Q94JQ3). Source: One-carbon metabolism in plants: characterization of a plastid serine hydroxymethyltransferase (PMID 20518745).
  - reverse direction; rate law Uncompetitive substrate inhibition; recombinant; pH 8.5, 30 °C; Km(5,6,7,8-Tetrahydrofolate) 0.0002177 ± 3.35e-06 M, Ki(5,6,7,8-Tetrahydrofolate) 8.52e-05 ± 2.3e-06 M, kcat/Km(5,6,7,8-Tetrahydrofolate) 7e+04 ± 0 M^-1 s^-1, concentration(L-Serine) 0.0025 M, kcat 15.8 ± 0.7 s^-1, concentration(5,6,7,8-Tetrahydrofolate) 3e-07 to 0.00096 M
Bombyx mori: glycine hydroxymethyltransferase (EC 2.1.2.1), 692975 (Q2F5L3). Source: Serine hydroxymethyltransferase from the silkworm Bombyx mori: Identification, distribution, and biochemical characterization (PMID 31298425).
  - reverse direction; tissue larva; cofactor Pyridoxal phosphate; concentration(NADP+) 0.00024 M, kcat/Km(5,6,7,8-Tetrahydrofolate) 81 M^-1 s^-1, concentration(Enzyme) 0.32 mg/ml, concentration(L-Serine) 0.004 M, Km(5,6,7,8-Tetrahydrofolate) 5.5e-05 ± 1.5e-05 M
  - reverse direction; tissue larva; cofactor Pyridoxal phosphate; concentration(NADP+) 0.00024 M, kcat/Km(5,6,7,8-Tetrahydrofolate) 74 M^-1 s^-1, Km(5,6,7,8-Tetrahydrofolate) 3.1e-05 ± 1.5e-06 M, concentration(L-Serine) 0.004 M, concentration(Enzyme) 0.32 mg/ml
  - reverse direction; tissue larva; cofactor Pyridoxal phosphate; Km(5,6,7,8-Tetrahydrofolate) 0.00014 ± 1e-05 M, concentration(NADP+) 0.00024 M, kcat/Km(5,6,7,8-Tetrahydrofolate) 11 M^-1 s^-1, concentration(Enzyme) 0.32 mg/ml, concentration(L-Serine) 0.004 M
  - reverse direction; tissue larva; cofactor Pyridoxal phosphate; Km(5,6,7,8-Tetrahydrofolate) 3e-05 ± 4.5e-06 M, concentration(Enzyme) 0.32 mg/ml, kcat/Km(5,6,7,8-Tetrahydrofolate) 47 M^-1 s^-1, concentration(L-Serine) 0.004 M, concentration(NADP+) 0.00024 M
  - reverse direction; tissue larva; cofactor Pyridoxal phosphate; concentration(Enzyme) 0.32 mg/ml, kcat/Km(NADP+) 18 M^-1 s^-1, concentration(5,6,7,8-Tetrahydrofolate) 4.4e-05 M, concentration(L-Serine) 0.004 M, Km(NADP+) 0.00016 ± 1.2e-05 M
  - reverse direction; tissue larva; cofactor Pyridoxal phosphate; Km(NADP+) 0.00033 ± 7.5e-05 M, concentration(5,6,7,8-Tetrahydrofolate) 4.4e-05 M, concentration(L-Serine) 0.004 M, concentration(Enzyme) 0.32 mg/ml, kcat/Km(NADP+) 7 M^-1 s^-1
  - reverse direction; tissue larva; cofactor Pyridoxal phosphate; kcat/Km(NADP+) 21 M^-1 s^-1, concentration(L-Serine) 0.004 M, concentration(5,6,7,8-Tetrahydrofolate) 4.4e-05 M, concentration(Enzyme) 0.32 mg/ml, Km(NADP+) 0.00014 ± 5e-06 M
  - reverse direction; tissue larva; cofactor Pyridoxal phosphate; concentration(Enzyme) 0.32 mg/ml, kcat/Km(NADP+) 26 M^-1 s^-1, concentration(L-Serine) 0.004 M, Km(NADP+) 0.0001 ± 1.5e-06 M, concentration(5,6,7,8-Tetrahydrofolate) 4.4e-05 M
  - reverse direction; tissue larva; cofactor Pyridoxal phosphate; kcat/Km(L-Serine) 2.2 M^-1 s^-1, Km(L-Serine) 0.0018 ± 0.00021 M, concentration(NADP+) 0.00024 M, concentration(5,6,7,8-Tetrahydrofolate) 4.4e-05 M, concentration(Enzyme) 0.32 mg/ml
  - reverse direction; tissue larva; cofactor Pyridoxal phosphate; kcat/Km(L-Serine) 0.65 M^-1 s^-1, Km(L-Serine) 0.0042 ± 0.00016 M, concentration(Enzyme) 0.32 mg/ml, concentration(5,6,7,8-Tetrahydrofolate) 4.4e-05 M, concentration(NADP+) 0.00024 M
  - reverse direction; tissue larva; cofactor Pyridoxal phosphate; concentration(Enzyme) 0.32 mg/ml, concentration(5,6,7,8-Tetrahydrofolate) 4.4e-05 M, kcat/Km(L-Serine) 0.71 M^-1 s^-1, concentration(NADP+) 0.00024 M, Km(L-Serine) 0.0033 ± 0.00031 M
Escherichia coli: glycine hydroxymethyltransferase (EC 2.1.2.1), glyA (P0A825). Source: The role of evolutionarily conserved hydrophobic contacts in the quaternary structure stability of Escherichia coli serine hydroxymethyltransferase (PMID 19019081).
  - reverse direction; cofactor Pyridoxal phosphate; rate law Michaelis-Menten; recombinant; pH 7.2, 20 °C; concentration(unknown compound) 5e-08 M, concentration(5,6,7,8-Tetrahydrofolate) 0.00023 M, kcat 11.44 ± 0.3617 s^-1, concentration(L-Serine) 6e-05 to 0.006 M, Km(L-Serine) 0.00014 ± 1e-05 M
  - reverse direction; cofactor Pyridoxal phosphate; Km(L-Serine) 0.00015 ± 1e-05 M, concentration(5,6,7,8-Tetrahydrofolate) 0.00023 M, concentration(L-Serine) 6e-05 to 0.006 M, concentration(Enzyme) 5e-08 M, kcat 10.79 ± 0.605 s^-1
  - reverse direction; cofactor Pyridoxal phosphate; concentration(Enzyme) 5e-08 M, Km(L-Serine) 0.0002 ± 1e-05 M, concentration(L-Serine) 6e-05 to 0.006 M, concentration(5,6,7,8-Tetrahydrofolate) 0.00023 M, kcat 6.675 ± 0.18 s^-1
  - reverse direction; cofactor Pyridoxal phosphate; Km(L-Serine) 0.0002 ± 1e-05 M, concentration(L-Serine) 6e-05 to 0.006 M, concentration(5,6,7,8-Tetrahydrofolate) 0.00023 M, concentration(Enzyme) 5e-08 M, kcat 6.667 ± 0.255 s^-1
  - reverse direction; cofactor Pyridoxal phosphate; rate law Michaelis-Menten; recombinant; pH 7.2, 20 °C; concentration(unknown compound) 5e-08 M, concentration(L-Serine) 0.03 M, kcat 11.44 ± 0.3617 s^-1, concentration(5,6,7,8-Tetrahydrofolate) 3e-06 to 0.0005 M, Km(5,6,7,8-Tetrahydrofolate) 7.03e-06 ± 8.8e-07 M
  - reverse direction; cofactor Pyridoxal phosphate; concentration(5,6,7,8-Tetrahydrofolate) 3e-06 to 0.0005 M, Km(5,6,7,8-Tetrahydrofolate) 7.16e-06 ± 1.57e-06 M, concentration(Enzyme) 5e-08 M, concentration(L-Serine) 0.03 M, kcat 10.79 ± 0.605 s^-1
  - reverse direction; cofactor Pyridoxal phosphate; concentration(L-Serine) 0.03 M, Km(5,6,7,8-Tetrahydrofolate) 4.35e-06 ± 5.2e-07 M, kcat 6.675 ± 0.18 s^-1, concentration(Enzyme) 5e-08 M, concentration(5,6,7,8-Tetrahydrofolate) 3e-06 to 0.0005 M
  - reverse direction; cofactor Pyridoxal phosphate; kcat 6.667 ± 0.255 s^-1, concentration(5,6,7,8-Tetrahydrofolate) 3e-06 to 0.0005 M, concentration(Enzyme) 5e-08 M, Km(5,6,7,8-Tetrahydrofolate) 1.12e-05 ± 1.34e-06 M, concentration(L-Serine) 0.03 M
Escherichia coli: glycine hydroxymethyltransferase (EC 2.1.2.1), glyA (P0A825). Source: Role of a conserved active site cation-pi interaction in Escherichia coli serine hydroxymethyltransferase (PMID 19883126).
  - reverse direction; rate law Michaelis-Menten; recombinant; pH 7.2, 30 °C; concentration(L-Serine) 6e-05 to 0.025 M, Km(L-Serine) 0.00014 M, concentration(unknown compound) 5e-08 M, concentration(5,6,7,8-Tetrahydrofolate) 0.0008 M, kcat 11.5 s^-1
  - reverse direction; concentration(Enzyme) 5e-08 M, Km(L-Serine) 0.007 M, kcat 3 s^-1, concentration(5,6,7,8-Tetrahydrofolate) 0.0008 M, concentration(L-Serine) 6e-05 to 0.025 M
  - reverse direction; concentration(5,6,7,8-Tetrahydrofolate) 0.0008 M, concentration(Enzyme) 5e-08 M, concentration(L-Serine) 6e-05 to 0.025 M, kcat 0.8 s^-1, Km(L-Serine) 0.218 M
  - reverse direction; Km(L-Serine) 0.127 M, kcat 0.3333 s^-1, concentration(5,6,7,8-Tetrahydrofolate) 0.0008 M, concentration(L-Serine) 6e-05 to 0.025 M, concentration(Enzyme) 5e-08 M
  - reverse direction; concentration(Enzyme) 5e-08 M, Km(L-Serine) 0.064 M, concentration(5,6,7,8-Tetrahydrofolate) 0.0008 M, concentration(L-Serine) 6e-05 to 0.025 M, kcat 0.2 s^-1
  - reverse direction; rate law Michaelis-Menten; recombinant; pH 7.2, 30 °C; concentration(unknown compound) 5e-08 M, Km(5,6,7,8-Tetrahydrofolate) 7e-06 M, concentration(5,6,7,8-Tetrahydrofolate) 3e-06 to 0.0005 M, concentration(L-Serine) 0.025 M, kcat 11.5 s^-1
  - reverse direction; concentration(Enzyme) 5e-08 M, concentration(5,6,7,8-Tetrahydrofolate) 3e-06 to 0.0005 M, concentration(L-Serine) 0.025 M, Km(5,6,7,8-Tetrahydrofolate) 0.00011 M, kcat 3 s^-1
  - reverse direction; kcat 0.8 s^-1, Km(5,6,7,8-Tetrahydrofolate) 0.00014 M, concentration(5,6,7,8-Tetrahydrofolate) 3e-06 to 0.0005 M, concentration(Enzyme) 5e-08 M, concentration(L-Serine) 0.025 M
  - reverse direction; Km(5,6,7,8-Tetrahydrofolate) 0.00012 M, kcat 0.3333 s^-1, concentration(Enzyme) 5e-08 M, concentration(5,6,7,8-Tetrahydrofolate) 3e-06 to 0.0005 M, concentration(L-Serine) 0.025 M
  - reverse direction; kcat 0.2 s^-1, concentration(Enzyme) 5e-08 M, Km(5,6,7,8-Tetrahydrofolate) 8e-05 M, concentration(L-Serine) 0.025 M, concentration(5,6,7,8-Tetrahydrofolate) 3e-06 to 0.0005 M
Escherichia coli: glycine hydroxymethyltransferase (EC 2.1.2.1), glyA (P0A825). Source: Serine hydroxymethyltransferase from Escherichia coli: purification and properties (PMID 3891721).
  - reverse direction; cofactor Pyridoxal phosphate; rate law Michaelis-Menten; recombinant; pH 7.3, 37 °C; concentration(L-Serine) 0.0001 to 0.001 M, kcat 10.67 s^-1, Km(L-Serine) 0.0003 M, concentration(5,6,7,8-Tetrahydrofolate) 5e-06 to 0.0001 M, Km(L-Serine) 0.0008 M
  - reverse direction; cofactor Pyridoxal phosphate; rate law Michaelis-Menten; recombinant; pH 7.3, 37 °C; Km(5,6,7,8-Tetrahydrofolate) 2.5e-05 M, concentration(L-Serine) 0.0001 to 0.001 M, concentration(5,6,7,8-Tetrahydrofolate) 5e-06 to 0.0001 M, Km(5,6,7,8-Tetrahydrofolate) 8e-05 M
Geobacillus stearothermophilus: glycine hydroxymethyltransferase (EC 2.1.2.1), glyA (Q7SIB6). Source: Overexpression and characterization of dimeric and tetrameric forms of recombinant serine hydroxymethyltransferase from Bacillus stearothermophilus (PMID 12089472).
  - reverse direction; cofactor Pyridoxal phosphate; rate law Michaelis-Menten; recombinant; pH 7.4, 37 °C; kcat 5 ± 0.6 s^-1, specific enz. activity 0.0001117 mol s^-1 g^-1, Km(L-Serine) 0.0009 ± 3e-05 M, concentration(L-Serine) 0 to 0.004 M, concentration(Pyridoxal phosphate) 0.0001 M, concentration(5,6,7,8-Tetrahydrofolate) 0.0018 M
  - reverse direction; cofactor Pyridoxal phosphate; rate law Michaelis-Menten; recombinant; pH 7.4, 37 °C; concentration(L-Serine) 0 to 0.004 M, kcat 3.6 ± 0.04 s^-1, Km(L-Serine) 0.0007 ± 4e-05 M, concentration(Pyridoxal phosphate) 0.0001 M, specific enz. activity 6.833e-05 mol s^-1 g^-1, concentration(5,6,7,8-Tetrahydrofolate) 0.0018 M
Glycine max: glycine hydroxymethyltransferase (EC 2.1.2.1). Source: Serine hydroxymethyltransferase from soybean root nodules : purification and kinetic properties (PMID 16664855).
  - reverse direction; tissue nodule; rate law Michaelis-Menten; pH 8.5, 25 °C; concentration(L-Serine) 0.00067 to 0.01 M, concentration(5,6,7,8-Tetrahydrofolate) 9e-05 to 0.00087 M, Km(L-Serine) 0.04 M, Km(L-Serine) 0.0015 M
  - reverse direction; tissue nodule; rate law Michaelis-Menten; pH 8.5, 25 °C; Km(5,6,7,8-Tetrahydrofolate) 0.00025 M, concentration(5,6,7,8-Tetrahydrofolate) 9e-05 to 0.00087 M, concentration(L-Serine) 0.00067 to 0.01 M
  - reverse direction; tissue nodule; rate law Competitive product inhibition; pH 8.5, 25 °C; concentration(Glycine) 0 to 0.0075 M, Ki(Glycine) 0.003 M, concentration(L-Serine) 0.001 to 0.01 M, concentration(5,6,7,8-Tetrahydrofolate) 0.00031 M
  - reverse direction; tissue nodule; inhibited by 5,10-Methenyltetrahydrofolate; rate law Noncompetitive inhibition; pH 8.5, 25 °C; Ki(5,10-Methenyltetrahydrofolate) 0.003 M, concentration(5,6,7,8-Tetrahydrofolate) 9e-05 to 0.00087 M, concentration(L-Serine) 0.001 to 0.01 M
  - reverse direction; tissue nodule; inhibited by 5-Methyltetrahydrofolate; rate law Noncompetitive inhibition; pH 8.5, 25 °C; Ki(5-Methyltetrahydrofolate) 0.0018 M, concentration(L-Serine) 0.001 to 0.01 M, concentration(5,6,7,8-Tetrahydrofolate) 9e-05 to 0.00087 M
  - reverse direction; tissue nodule; rate law Noncompetitive product inhibition; pH 8.5, 25 °C; Ki(5,10-Methylenetetrahydrofolate) 0.0029 M, concentration(L-Serine) 0.001 to 0.01 M, concentration(5,6,7,8-Tetrahydrofolate) 9e-05 to 0.00087 M
Homo sapiens: glycine hydroxymethyltransferase (EC 2.1.2.1).
  - reverse direction; rate law Ternary Complex Mechanism; recombinant; pH 7, 25 °C; kcat/Km(L-Serine) 1.56e+05 M^-1 s^-1, kcat 28 ± 0.1 s^-1, Km(5,6,7,8-Tetrahydrofolate) 5.2e-06 ± 6e-07 M, concentration(unknown compound) 5e-08 M, concentration(L-Serine) 2.5e-05 to 0.003 M, concentration(5,6,7,8-Tetrahydrofolate) 5e-06 to 4e-05 M, Km(L-Serine) 0.00018 ± 3e-05 M, Kd(L-Serine) 0.00096 ± 8e-05 M
  - reverse direction; rate law Ternary Complex Mechanism; recombinant; pH 7, 25 °C; concentration(L-Serine) 2.5e-05 to 0.003 M, concentration(unknown compound) 5e-08 M, kcat/Km(L-Serine) 8.8e+04 M^-1 s^-1, Km(5,6,7,8-Tetrahydrofolate) 7e-06 ± 1e-06 M, Km(L-Serine) 0.00017 ± 3e-05 M, kcat 15 ± 0.1 s^-1, concentration(5,6,7,8-Tetrahydrofolate) 5e-06 to 4e-05 M
Homo sapiens: glycine hydroxymethyltransferase (EC 2.1.2.1), SHMT1 (P34896). Source: How pyridoxal 5'-phosphate differentially regulates human cytosolic and mitochondrial serine hydroxymethyltransferase oligomeric state (PMID 25619277).
  - reverse direction; cofactor Pyridoxal phosphate; rate law Michaelis-Menten; recombinant; pH 7.2, 20 °C; kcat 13.13 s^-1, concentration(unknown compound) 5e-08 M, concentration(5,6,7,8-Tetrahydrofolate) 0.00023 M, concentration(L-Serine) 6e-05 to 0.006 M